MNXR121034: nitrile hydratase

Reaction: 2-hydroxyisobutyramide = 2-hydroxy-2-methylpropanenitrile + H2O
Mass and charge balanced.
EC numbers: 4.2.1.84 (nitrile hydratase)

The same reaction in each source database:
- MetaCyc RXN-17609: 2-hydroxyisobutyramide <= 2-hydroxy-2-methylpropanenitrile + H2O
- ModelSEED rxn42644: 2-hydroxyisobutyramide = H2O + Acetone cyanhydrin
